MRTF/SRF Pathway
Targeting Fibrotic Signaling: A Review of Current Literature and Identification of Future Therapeutic Targets to Improve Wound Healing. Peter Theodore Hetzler, et al. Ann Plast Surg. ;83(6):e92-e95. PMC6851445, F2

TGF-β1: transforming growth factor-β1, Rho: Rho family GTPases, ROCK: rho associated kinase, SMA: α-smooth muscle actin, BCL-2: B-cell lymphoma-2.
